microRNA 181c
KEGG ortholog K17027
Symbol: MIR181C

## Pathways
MicroRNAs in cancer (map05206)

## Functional classification
KEGG Orthology (KO) > Brite Hierarchies > Protein families: signaling and cellular processes > Exosome
KEGG Orthology (KO) > Brite Hierarchies > RNA family > Non-coding RNAs
Exosome > Exosomal RNA > Exosomal RNA of lung cancer cells
Non-coding RNAs > Small non-coding RNA > Micro RNA

## Genes in model organisms
Homo sapiens (human): MIR181C
Mus musculus (house mouse): Mir181c
Rattus norvegicus (rat): Mir181c

## References
Ouyang YB et al. miR-181 targets multiple Bcl-2 family members and influences apoptosis and mitochondrial function in astrocytes. Mitochondrion 12:213-9 (2012) doi:10.1016/j.mito.2011.09.001
